Apoptotic protease-activating factor 1 (APAF1, UniProt O14727)

Organism: Homo sapiens

Function
Oligomeric Apaf-1 mediates the cytochrome c-dependent autocatalytic activation of pro-caspase-9 (Apaf-3), leading to the activation of caspase-3 and apoptosis. This activation requires ATP. Isoform 6 is less effective in inducing apoptosis.

Regulation
Apoptosis regulator Bcl-2 inhibits (-) Apoptotic protease-activating factor 1
Cytochrome c activates (+) Apoptotic protease-activating factor 1
Apoptotic protease-activating factor 1 activates (+) Caspase-9